An enzyme

Reaction:
- an S-prenyl-L-cysteine + O2 + H2O = a prenal + L-cysteine + H2O2

Reactions in KEGG:
- Prenyl-L-cysteine + Oxygen + H2O <=> Prenal + L-Cysteine + Hydrogen peroxide (R07360)
- Farnesylcysteine + Oxygen + H2O <=> 2-trans,6-trans-Farnesal + L-Cysteine + Hydrogen peroxide (R09562)

Substrates:
- S-prenyl-L-cysteine; O2; H2O

Products:
- prenal; L-cysteine; H2O2

Pathways:
- Terpenoid backbone biosynthesis (map00900)
- Biosynthesis of secondary metabolites (map01110)

Name of this enzyme: prenylcysteine oxidase
EC 1.8.3.5
Class: Oxidoreductases > Acting on a sulfur group of donors > With oxygen as acceptor
Systematic name: S-prenyl-L-cysteine:oxygen oxidoreductase
Also called: prenylcysteine lyase

Comment:
- A flavoprotein (FAD). Cleaves the thioether bond of S-prenyl-L-cysteines, such as S-farnesylcysteine and S-geranylgeranylcysteine. N-Acetyl-prenylcysteine and prenylcysteinyl peptides are not substrates. May represent the final step in the degradation of prenylated proteins in mammalian tissues. Originally thought to be a simple lyase so it had been classified as EC 4.4.1.18.

Orthologs:
- prenylcysteine oxidase / farnesylcysteine lyase (PCYOX1, FCLY, K05906): human PCYOX1; Arabidopsis FCLY

History:
- EC 1.8.3.5 created 2000 as EC 4.4.1.18, transferred 2002 to EC 1.8.3.5

References:
- Zhang L et al. Isolation and characterization of a prenylcysteine lyase from bovine brain. J Biol Chem 272:23354-9 (1997) PMID:9287348
- Tschantz WR et al. Lysosomal prenylcysteine lyase is a FAD-dependent thioether oxidase. J Biol Chem 276:2321-4 (2001) PMID:11078725
